Target: COX6A1
Organism: Homo sapiens
Identifier: P12074
Protein name: Cytochrome c oxidase subunit 6A1, mitochondrial

Regulation collected from pathway and interaction resources:
- NRF1 (Nuclear respiratory factor 1) induces transcription of COX6A1 [ENCODE-proximal, ExTRI, GEREDB, TRRUST, DoRothEA confidence D; PMID 10773445, 15276212]
- MEF2A (Myocyte-specific enhancer factor 2A) induces transcription of COX6A1 [ExTRI, TRRUST, DoRothEA confidence D; PMID 18222924]
- YY1 (Transcriptional repressor protein YY1) induces transcription of COX6A1 [TRRUST, DoRothEA confidence D; PMID 10773445]

Intercellular roles and location: intracellular, transmembrane, transmembrane predicted